Cd37 (MGI:MGI:88330)
GO-CAM causal activity model. Organism: Mus musculus.

Annotated activities:
- Cd37 acts causally upstream of or within regulation of defense response to virus [genetic interaction: PMID 20709950]
- Cd37 acts causally upstream of or within defense response to protozoan [genetic interaction: PMID 20709950]
- Cd37 acts causally upstream of or within regulation of humoral immune response [mutant phenotype: PMID 20709950]
- Cd37 acts causally upstream of or within negative regulation of myeloid dendritic cell activation [genetic interaction: PMID 20709950]
- Cd37 acts causally upstream of or within positive regulation of immunoglobulin production [mutant phenotype: PMID 10891477]
- Cd37 acts causally upstream of or within negative regulation of cell population proliferation [genetic interaction: PMID 20709950]